Ortholog: tripartite motif-containing protein 11
KEGG ortholog K10650
Symbol: TRIM11
EC: 2.3.2.27

Functional classification
  KEGG Orthology (KO) > Brite Hierarchies > Protein families: genetic information processing > Ubiquitin system
  Enzymes > 2. Transferases > 2.3  Acyltransferases > 2.3.2  Aminoacyltransferases > 2.3.2.27  RING-type E3 ubiquitin transferase
  Ubiquitin system > Ubiquitin ligases (E3) > Single Ring-finger type E3 > TRIM/RBCC proteins

Genes in model organisms
  Homo sapiens (human): TRIM11
  Mus musculus (house mouse): Trim11
  Rattus norvegicus (rat): Trim11

References
  Uchil PD et al. TRIM E3 ligases interfere with early and late stages of the retroviral life cycle. PLoS Pathog 4:e16 (2008) doi:10.1371/journal.ppat.0040016
